ZDB-PUB-191011 Oct4 in eye regeneration
Organism: Danio rerio
Type: Gene Ontology causal activity model

Steps, upstream to downstream:
1. activity of pou5f3 [mutant phenotype: PMID 31594822]
   is causally upstream of, positive effect (+) step 2 (cell dedifferentiation) [mutant phenotype: PMID 31594822]

2. cell dedifferentiation
   occurs in: Muller cell [PMID 31594822]
   part of: tissue regeneration (occurs in retina) [PMID 31594822]

Gene products: pou5f3